bisphenol A
Xenopus laevis, Comparative Toxicogenomics Database, MeSH C006780

Bisphenol A results in increased expression of mRNA:
- ARID3A.S, ATP1B2, ETHE1.L, HIGD1A.L, HIGD1A.S, PCK1.L (PMID 29628076)
- MMP11.L, THIBZ.S (PMID 35164063)
- BAX.S (PMID 33773307)
- ESR1 (PMID 16198636)
- ESR1.L (PMID 14643292)
- HSP70 (PMID 23637088)
- VTGA2.L (PMID 10028703)

Bisphenol A affects the expression of mRNA:
- ACOD1LB.L, APLN, CCNG1, GATD3.L, HGF, RPL9, TNNC2, TPM1, UBE2L3 (PMID 15364205)
- PAX6.L (PMID 23637088)

Bisphenol A results in decreased expression of mRNA:
- FOXD3.L, PAX6.L, SOX2 (PMID 19218331)
- RXRG, THRA (PMID 16905155)
- BCL2.S (PMID 33773307)
- PAX6 (PMID 17268083)
- THRB (PMID 12928009)

Bisphenol A binds to protein:
- PSEN1 (PMID 19218331)

Bisphenol A results in decreased activity of protein:
- THRB (PMID 28728110)

Interactions in context:
- bisphenol A inhibits the reaction [Triiodothyronine results in decreased expression of AIFM3 mRNA] (PMID 19228888)
- bisphenol A inhibits the reaction [Triiodothyronine results in increased expression of AMDHD1 mRNA] (PMID 19228888)
- bisphenol A inhibits the reaction [[6-fluorotestosterone co-treated with Norgestrel] binds to and results in increased activity of AR.L protein] (PMID 33049310)
- bisphenol A inhibits the reaction [Triiodothyronine results in increased expression of ATP2B4 mRNA] (PMID 19228888)
- bisphenol A inhibits the reaction [Triiodothyronine results in decreased expression of BCAR3 mRNA] (PMID 19228888)
- bisphenol A inhibits the reaction [Triiodothyronine results in decreased expression of CTH mRNA] (PMID 19228888)
- bisphenol A inhibits the reaction [Triiodothyronine results in decreased expression of DHRS7 mRNA] (PMID 19228888)
- bisphenol A inhibits the reaction [Triiodothyronine results in increased expression of DIO3.L mRNA] (PMID 35164063)
- bisphenol A inhibits the reaction [Triiodothyronine results in increased expression of EEF1A1O.S mRNA] (PMID 19228888)
- bisphenol A binds to and results in increased activity of ESR1.L protein (PMID 33049310)
- bisphenol A binds to and results in increased activity of ESR2.L protein (PMID 33049310)
- bisphenol A inhibits the reaction [Triiodothyronine results in decreased expression of GCK mRNA] (PMID 19228888)
- bisphenol A inhibits the reaction [Triiodothyronine results in increased expression of HSPB8 mRNA] (PMID 19228888)
- bisphenol A inhibits the reaction [Triiodothyronine results in increased expression of HTRA1 mRNA] (PMID 19228888)
- bisphenol A inhibits the reaction [Triiodothyronine results in increased expression of IZUMO1R mRNA] (PMID 19228888)
- bisphenol A inhibits the reaction [Triiodothyronine results in decreased expression of KLF17 mRNA] (PMID 19228888)
- bisphenol A inhibits the reaction [Triiodothyronine results in increased expression of KLF9.L mRNA] (PMID 35164063)
- bisphenol A inhibits the reaction [Triiodothyronine results in increased expression of KRT16 mRNA] (PMID 19228888)
- bisphenol A inhibits the reaction [Triiodothyronine results in increased expression of MAMDC2 mRNA] (PMID 19228888)
- bisphenol A inhibits the reaction [Triiodothyronine results in increased expression of MMP11 mRNA] (PMID 19228888)
- bisphenol A inhibits the reaction [Triiodothyronine results in increased expression of MMP11.L mRNA] (PMID 35164063)
- bisphenol A inhibits the reaction [Triiodothyronine results in increased expression of MMP13 mRNA] (PMID 19228888)
- bisphenol A inhibits the reaction [Triiodothyronine results in increased expression of MMP13L.S mRNA] (PMID 35164063)
- bisphenol A inhibits the reaction [Triiodothyronine results in increased expression of MMP2 mRNA] (PMID 19228888)
- bisphenol A inhibits the reaction [Triiodothyronine results in increased expression of MMP24 mRNA] (PMID 19228888)
- bisphenol A inhibits the reaction [Triiodothyronine results in decreased expression of MREG mRNA] (PMID 19228888)
- bisphenol A inhibits the reaction [Triiodothyronine results in increased expression of NFIX mRNA] (PMID 19228888)
- NOTCH1 protein modified form results in decreased susceptibility to bisphenol A (PMID 19218331)
- bisphenol A inhibits the reaction [Triiodothyronine results in decreased expression of NPPC mRNA] (PMID 19228888)
- bisphenol A inhibits the reaction [Triiodothyronine results in decreased expression of NPR3 mRNA] (PMID 19228888)
- bisphenol A inhibits the reaction [Triiodothyronine results in increased expression of OLFM4 mRNA] (PMID 19228888)
- bisphenol A inhibits the reaction [Triiodothyronine results in increased expression of PAAF1 mRNA] (PMID 19228888)
- bisphenol A inhibits the reaction [Triiodothyronine results in decreased expression of PAFAH2 mRNA] (PMID 19228888)
- bisphenol A inhibits the reaction [Triiodothyronine results in decreased expression of PCSK9 mRNA] (PMID 19228888)
- bisphenol A inhibits the reaction [Triiodothyronine results in increased expression of RAB30 mRNA] (PMID 19228888)
- bisphenol A inhibits the reaction [Triiodothyronine results in decreased expression of SHMT2 mRNA] (PMID 19228888)
- bisphenol A inhibits the reaction [Triiodothyronine results in decreased expression of SLC22A6 mRNA] (PMID 19228888)
- bisphenol A inhibits the reaction [Triiodothyronine results in decreased expression of SLC6A19 mRNA] (PMID 19228888)
- bisphenol A inhibits the reaction [Triiodothyronine results in decreased expression of ST3GAL8.L mRNA] (PMID 19228888)
- bisphenol A inhibits the reaction [Triiodothyronine results in increased expression of TGM2 mRNA] (PMID 19228888)
- bisphenol A inhibits the reaction [Triiodothyronine results in increased expression of THIBZ.S mRNA] (PMID 19228888, 35164063)
- bisphenol A analog inhibits the reaction [Triiodothyronine binds to THR protein] (PMID 15590892)
- bisphenol A analog inhibits the reaction [Triiodothyronine results in increased expression of THR mRNA] (PMID 15590892)
- bisphenol A inhibits the reaction [Triiodothyronine binds to THR protein] (PMID 15590892)
- bisphenol A inhibits the reaction [Triiodothyronine results in increased expression of THRA mRNA] (PMID 16905155)
- [bisphenol A affects the susceptibility to Triiodothyronine] which results in decreased activity of THRB protein (PMID 28728110)
- bisphenol A inhibits the reaction [Triiodothyronine results in increased expression of THRB mRNA] (PMID 16905155)
- bisphenol A inhibits the reaction [Triiodothyronine results in increased expression of THRB.S mRNA] (PMID 35164063)
- bisphenol A inhibits the reaction [Triiodothyronine results in increased expression of TIMP2 mRNA] (PMID 19228888)
- bisphenol A inhibits the reaction [Triiodothyronine results in decreased expression of TMEM100 mRNA] (PMID 19228888)
- bisphenol A inhibits the reaction [Triiodothyronine results in decreased expression of TRIM2 mRNA] (PMID 19228888)
- bisphenol A analog inhibits the reaction [Triiodothyronine binds to TTR protein] (PMID 15590892)
- bisphenol A inhibits the reaction [Triiodothyronine binds to TTR protein] (PMID 15590892)
- bisphenol A inhibits the reaction [Triiodothyronine results in increased expression of TUBB2B mRNA] (PMID 19228888)
- bisphenol A inhibits the reaction [Triiodothyronine results in decreased expression of UCP3 mRNA] (PMID 19228888)
- bisphenol A inhibits the reaction [Triiodothyronine results in decreased expression of WNT5B mRNA] (PMID 19228888)

Effects on cell and tissue processes:
- bisphenol A affects embryo development, in Embryo, Nonmammalian (PMID 33773307)
- bisphenol A affects neural tube closure, in Embryo, Nonmammalian, Neural Tube (PMID 33773307)
- bisphenol A results in increased positive regulation of apoptotic process, in Embryo, Nonmammalian (PMID 33773307)
- bisphenol A results in decreased thigmotaxis, in Embryo, Nonmammalian (PMID 33773307)
